Type: protein
Organism: Homo sapiens

Curated causal relations that act on it:
SP1 (Transcription factor Sp1) increases the expression of [this protein] by transcriptional regulation (indirect).
  Evidence (PMID 18513187; Homo sapiens, Hep-G2 cell): We also confirmed that activation and repression of hHSS transcription induced by Sp1 and HNF4alpha resulted from binding of these factors to these two cis-elements respectively. Overexpression of HNF4alpha led to a dramatic repression of the promoter activity and, in contrast, the activity was markedly elevated by overexpression of Sp1.

CEBPB (CCAAT/enhancer-binding protein beta) represses the expression of [this protein] by transcriptional regulation (indirect).
  Evidence (PMID 20690902; Homo sapiens, Hep-G2 cell): In the present study, we investigated transcription of hHSS triggered by EGF (epidermal growth factor) and the role of C/EBPβ (CCAAT/enhancer-binding protein β) as a potential core factor responsible for hHSS transcription in HepG2 cells. The results show that EGF suppresses hHSS mRNA expression at early time points. Using a promoter deletion assay, we identified a proximal region (-358/-212) that is required for EGF suppression. Overexpression of C/EBPβ enhances EGF suppression of hHSS, and mutation of the C/EBPβ-binding site at -292/-279 or siRNA (short interfering RNA) interference abolishes EGF suppression.

HNF4A (Hepatocyte nuclear factor 4-alpha) represses the expression of [this protein] by transcriptional regulation (indirect).
  Evidence (PMID 18513187; Homo sapiens, Hep-G2 cell): We also confirmed that activation and repression of hHSS transcription induced by Sp1 and HNF4alpha resulted from binding of these factors to these two cis-elements respectively. Overexpression of HNF4alpha led to a dramatic repression of the promoter activity and, in contrast, the activity was markedly elevated by overexpression of Sp1.

Regulated entity: GFER
Identifier: P55789
Protein name: FAD-linked sulfhydryl oxidase ALR